Protein complexes predicted from mass spectrometry experiments, hu.MAP 3.0, confidence level 3 of 6 (1 is the highest)
Organism: Homo sapiens

Complex 08240.1: WDHD1, NUP50
Complex 08241.1: NEMF, DEK, PDAP1, ABCF1, RTRAF, RTCB
Complex 08242.1: RTL8C, NPY2R, MTFR2
Complex 08243.1: OGFOD1, PGAP2, NFU1
Complex 08244.1: B1ALY0, MYO1E, MYO5C, MYO5A
Complex 08245.1: PEX14, RFX1, RFX2, RFX3, CDK20, FOXJ1, MTMR4
Complex 08246.1: PLA2G10, TDP2, G6PD, ZSWIM7, SWSAP1
Complex 08247.1: LRP8, LRFN4, RTN4RL2, FJX1, ADGRA3, FAM20C, TMTC2, SEMA4D, TMEM106A, RFNG
Complex 08248.1: ZBED8, ZNF507
Complex 08249.1: ICAM3, TMEM256, ZNF431
Complex 08250.1: CYP26A1, KCNS3, KCNQ5, TAOK2
Complex 08251.1: DCAF8L2, RBX1, CUL4A, CUL4B, DDB1, BRWD3, CRBN, DDA1, DCAF16
Complex 08252.1: PLA2G10, TDP2, G6PD, ZSWIM7, GSTCD, LMF2
Complex 08253.1: MFAP3, SLC18B1, SLC20A1
Complex 08254.1: RGS10, IL1R2, PRR30, DSTYK, CCDC50
Complex 08255.1: CEP55, CORO6, CORO1B, TRIOBP
Complex 08256.1: ELP1, PLEKHN1, FAM219B, ELP2, ELP3
Complex 08257.1: ITGB2, MMP12, CFHR1, STEAP4, SARAF
Complex 08258.1: PPM1F, DNAJA3, KLK15
Complex 08259.1: BLVRB, GMPS, UBE2L3, PTPN11
Complex 08260.1: SDC1, SDC2, GPR50, USF3
Complex 08261.1: CTAGE8, CREM, ANO6, MIA3, CTAGE6, MIA2, CTAGE1
Complex 08262.1: TUBA4A, NFXL1, TCP11L1, GGT7
Complex 08263.1: MYH7B, LRRCC1, SLC25A31
Complex 08264.1: HNRNPK, ILF3, ELAVL1, HNRNPUL1
Complex 08265.1: SREK1, PUF60
Complex 08266.1: VEGFB, LRFN4
Complex 08267.1: SUN1, BAZ1A, CAPN6
Complex 08268.1: PHTF2, PHTF1
Complex 08269.1: ARPC2, ARPC4, ACTR3, ACTR2, CHURC1, ACTR3B
Complex 08270.1: ERLIN2, DUSP3, RNF170
Complex 08271.1: RRAS, RAC3, RAP1B, RRAS2, RAB1A, RAP1A
Complex 08272.1: CSGALNACT1, SPRR4, EFHD1
Complex 08273.1: SYNGR2, SLC7A1, SLC39A14, CMTM4, YIPF6, ENTPD7
Complex 08274.1: ZNF785, KIF7, BEND3, GTF3C6, DOCK6, PDZRN3
Complex 08275.1: IL2RA, MCUB
Complex 08276.1: PRB1, ZNF865, PHLDB3, TNFRSF19
Complex 08277.1: HNRNPK, SAFB2, CAPN13
Complex 08278.1: FOXC1, INTS11, INTS1, INTS12, INTS4, INTS6
Complex 08279.1: CDK20, FOXJ1, MTMR4
